Reaction: Protoporphyrin + Fe(2+) = 2 H(+) + Heme
Mass and charge balanced.

The same reaction in each source database:
- ModelSEED: Protoporphyrin + Fe+2 = Heme + 2 H+
- ModelSEED: Heme + 2 H+ = Protoporphyrin + Fe+2

Names: protoheme ferro-lyase (protoporphyrin-forming); Ferrochelatase; Heme B synthesis reaction; Protoporphyrin ferro-lyase; R00310; ferro-protoporphyrin chelatase; heme synthase; heme synthetase; iron chelatase; protoheme ferro-lyase; PROTOHEMEFERROCHELAT-RXN.e; RXN0-6258.p; PROTOHEMEFERROCHELAT-RXN.d; Ferrochelatase, mitochondrial; FCLTm
EC numbers: 4.99.1.1 (Transferred entry: 4.98.1.1)
Source identifiers: ModelSEED rxn00224, ModelSEED rxn20626, ModelSEED rxn26363, ModelSEED rxn28098, ModelSEED rxn30378
MetaNetX MNXR134211
